chia.4 (ZFIN:ZDB-GENE-030131-9279)
Organism: Danio rerio
Type: Gene Ontology causal activity model

Other statements:
- chia.4 (located in cytoplasm) [PMID 25139857]
- chia.4 (located in membrane) [PMID 25139857]